Acetoin
Homo sapiens, Comparative Toxicogenomics Database, MeSH D000093

Interactions in context:
- AKR1B1 protein results in increased reduction of Acetoin (PMID 23295224)
- [AKR1B1 protein results in increased reduction of Acetoin] which results in increased chemical synthesis of 2,3-butylene glycol (PMID 23295224)
- [AKR1B1 protein results in increased reduction of Diacetyl] which results in increased chemical synthesis of Acetoin (PMID 23295224)
- AKR1B10 protein results in increased reduction of Acetoin (PMID 23295224)
- [AKR1B10 protein results in increased reduction of Acetoin] which results in increased chemical synthesis of 2,3-butylene glycol (PMID 23295224)
- [AKR1B10 protein results in increased reduction of Diacetyl] which results in increased chemical synthesis of Acetoin (PMID 23295224)
- 1,2-naphthoquinone inhibits the reaction [[[DCXR protein co-treated with NAD] results in increased reduction of Diacetyl] which results in increased chemical synthesis of Acetoin] (PMID 28595002)
- 1,4-naphthoquinone inhibits the reaction [[[DCXR protein co-treated with NAD] results in increased reduction of Diacetyl] which results in increased chemical synthesis of Acetoin] (PMID 28595002)
- 9,10-phenanthrenequinone inhibits the reaction [[[DCXR protein co-treated with NAD] results in increased reduction of Diacetyl] which results in increased chemical synthesis of Acetoin] (PMID 28595002)
- [DCXR protein co-treated with NAD] results in increased chemical synthesis of Acetoin (PMID 28595002)
- [[DCXR protein co-treated with NAD] results in increased reduction of Diacetyl] which results in increased chemical synthesis of Acetoin (PMID 28595002)
- Vitamin K 3 inhibits the reaction [[[DCXR protein co-treated with NAD] results in increased reduction of Diacetyl] which results in increased chemical synthesis of Acetoin] (PMID 28595002)
